Caption: An intriguing step in the sphingolipid pathway, illustrated in , is the ceramidase reaction which results in deacylation of ceramide to form sphingosine and free fatty acid. From a metabolic standpoint, the ability of ceramidase to directly regulate ceramide (substrate) and sphingosine (product) is critical in several cellular processes, including proliferation, cell cycle arrest, differentiation, death, and motility. On a larger scale, ceramidases indirectly regulate other bioactive lipids namely gucosylceramide, C1P and S1P. Here we shall review the biochemical properties of acid ceramidase, recent advances in understanding the role of AC in cancer biology and the potential for targeting AC in cancer therapy.
Paper: Molecular Targeting of Acid Ceramidase: Implications to Cancer Therapy. Youssef H. Zeidan, et al. Curr Drug Targets. ;9(8):653-661. PMC3402562, F1
Pathway figure: An intriguing step in the sphingolipid pathway, illustrated in , is the ceramidase reaction which results in deacylation of ceramide to form sphingosine and free fatty acid
